UDP-glucuronosyltransferase 2A1 (gene UGT2A1, UniProt Q9Y4X1, HMDBP00482, locus 4q13.3); also called UDPGT 2A1

Organism: Homo sapiens
Type: enzyme
EC: 2.4.1.17
Location: Membrane; Single-pass type I membrane protein (Potential)
General function: Involved in transferase activity, transferring hexosyl groups
Specific function: UDP-glucuronosyltransferases catalyze phase II biotransformation reactions in which lipophilic substrates are conjugated with glucuronic acid to increase water solubility and enhance excretion. They are of major importance in the conjugation and subsequent elimination of potentially toxic xenobiotics and endogenous compounds. Active on odorants and seems to be involved in olfaction; it could help clear lipophilic odorant molecules from the sensory epithelium.
Domains: UDPGT (PF00201)

Reactions:
Uridine diphosphate glucuronic acid + acceptor = Uridine 5'-diphosphate + acceptor beta-D-glucuronoside (experimental data)
Uridine diphosphate glucuronic acid + ROH = Uridine 5'-diphosphate + beta-D-Glucuronoside (experimental data; R01383)
reaction R02358 (experimental data)
reaction R02389 (experimental data)
reaction R02478 (experimental data)
reaction R02502 (experimental data)
all-trans-Retinoic acid + Uridine diphosphate glucuronic acid = Retinoyl b-glucuronide + Uridine 5'-diphosphate (experimental data; R02902)
reaction R03091 (experimental data)
reaction R04352 (experimental data)
2-Methoxyestrone + Uridine diphosphate glucuronic acid = 2-Methoxyestrone 3-glucuronide + Uridine 5'-diphosphate (experimental data; R04353)
reaction R04354 (experimental data)
reaction R04683 (experimental data)
reaction R07106 (experimental data)
reaction R08259 (experimental data)
reaction R08261 (experimental data)
reaction R08262 (experimental data)
reaction R08263 (experimental data)
reaction R08615 (experimental data)
reaction R09426 (experimental data)
reaction R09427 (experimental data)
Uridine diphosphate glucuronic acid + Acceptor = Uridine 5'-diphosphate + Acceptor beta-D-glucuronoside (experimental data; R09428)

Associated metabolites:
2-Methoxyestrone; Androsterone; Bilirubin; Estrone; Estradiol; Estriol; Testosterone; Uridine 5'-diphosphate; 2-Methoxyestradiol; Etiocholanolone; 3-Methoxy-4-hydroxyphenylglycol glucuronide; Valproic acid glucuronide; Uridine diphosphate glucuronic acid; Cotinine glucuronide; trans-3-Hydroxycotinine glucuronide; Nicotine glucuronide; all-trans-Retinoic acid; Isovalerylglucuronide; Lithocholate 3-O-glucuronide; Cholic acid glucuronide; Glycochenodeoxycholic acid 3-glucuronide; Deoxycholic acid 3-glucuronide; Androsterone glucuronide; Testosterone sulfate; Retinoyl b-glucuronide; Testosterone glucuronide; Bilirubin diglucuronide; 2-Methoxyestrone 3-glucuronide; Estrone glucuronide; Etiocholanolone glucuronide; Codeine; 5-alpha-Dihydrotestosterone glucuronide; 17-beta-Estradiol-3-glucuronide; 2-Methoxy-estradiol-17b 3-glucuronide; Estriol-16-Glucuronide; 1-Salicylate glucuronide; 4-Hydroxyandrostenedione glucuronide; 17-beta-Estradiol glucuronide; Pregnanediol 3-O-glucuronide; Indoxyl glucuronide; Cortolone-3-glucuronide; 3,17-Androstanediol glucuronide; 17-alpha-Estradiol-3-glucuronide; Phenethylamine glucuronide; Benzoyl glucuronide (Benzoic acid); Thyroxine glucuronide; Dehydroisoandrosterone 3-glucuronide; Tyramine glucuronide; Dopamine glucuronide; Cholesterol glucuronide; Palmitoyl glucuronide; Bilirubin glucuronide; Estriol-17-glucuronide; Ketoprofen glucuronide; Estriol-3-glucuronide; Epinephrine glucuronide; 6-Dehydrotestosterone glucuronide; 11-Oxo-androsterone glucuronide; 3-alpha-Androstanediol glucuronide; Retinyl beta-glucuronide; Dextrorphan O-glucuronide; 25-Hydroxyvitamin D2-25-glucuronide; Ibuprofen glucuronide; Vitamin D2 3-glucuronide; Aldosterone 18-glucuronide; Triiodothyronine glucuronide; Octanoylglucuronide; Dehydroepiandrosterone 3-glucuronide; 2-Phenylethanol glucuronide; 11-beta-Hydroxyandrosterone-3-glucuronide; 3-alpha,20-alpha-Dihydroxy-5-beta-pregnane 3-glucuronide; 15-Hydroxynorandrostene-3,17-dione glucuronide; Cholestane-3,7,12,25-tetrol-3-glucuronide; Estriol 3-sulfate 16-glucuronide; Tetrahydroaldosterone-3-glucuronide; 17-Hydroxyandrostane-3-glucuronide; 25-Hydroxyvitamin D2 25-(beta-glucuronide); (23S)-23,25-dihdroxy-24-oxovitamine D3 23-(beta-glucuronide); 6-Hydroxy-5-methoxyindole glucuronide; 5-Hydroxy-6-methoxyindole glucuronide; 11-Hydroxyprogesterone 11-glucuronide; 3-alpha-hydroxy-5-alpha-androstane-17-one 3-D-glucuronide; 2,2,2-Trichloroethanol; Trichloroethanol glucuronide; SN-38; SN38 glucuronide; Codeine-6-glucuronide; Morphine; Morphine-3-glucuronide; Morphine-6-glucuronide; Water; D-Glucuronic acid; 4-(Methylnitrosamino)-1-(3-pyridyl)-1-butanol; 4-(Methylnitrosamino)-1-(3-pyridyl)-1-butanol glucuronide; NNAL-N-glucuronide

Pathways:
Ascorbate and aldarate metabolism (map00053); Chemical carcinogenesis - DNA adducts (map05204); Drug metabolism - cytochrome P450 (map00982); Drug metabolism - other enzymes (map00983); Metabolism of xenobiotics by cytochrome P450 (map00980); Pentose and glucuronate interconversions (map00040); Porphyrin and chlorophyll metabolism (map00860); Retinol metabolism (map00830); Starch and sucrose metabolism (map00500); Steroid hormone biosynthesis (map00140)

Gene Ontology:
Biological process: cellular glucuronidation; detection of chemical stimulus; sensory perception of smell
Cellular component: integral to membrane
Function: catalytic activity; transferase activity, transferring hexosyl groups; transferase activity, transferring glycosyl groups; transferase activity
Molecular function: glucuronosyltransferase activity
Process: metabolic process

References:
PMID 15815621, PMID 10359671, PMID 19858781